# Capsi-amide
KEGG compound C17515
Also called: N-(13-Methyltetradecyl)acetamide; CAP-A

Properties:
  Formula: C17H35NO
  Exact mass: 269.2719
  Mol weight: 269.47

Cross-references:
  CAS: 64317-66-4
  PubChem: 96023860
  ChEBI: 81149
  NIKKAJI: J73.489F
